EC 2.3.1.99: quinate O-hydroxycinnamoyltransferase (BRENDA)
Synonyms: CQT, HCT, HQT, hydroxycinnamoyl CoA:quinate hydroxycinnamyl transferase, hydroxycinnamoyl CoA:quinate O-hydroxycinnamyltransferase, hydroxycinnamoyl coenzyme A-quinate transferase, hydroxycinnamoyl-CoA quinate hydroxycinnamoyl transferase, hydroxycinnamoyl-CoA:quinate hydroxycinnamoyltransferase, hydroxycinnamoyltransferase, hydroxycinnamoyltransferase, quinate, shikimate/quinate hydroxycinnamoyltransferase
BRENDA pathways: phenylpropanoid biosynthesis
KEGG pathways: Biosynthesis of secondary metabolites; Flavonoid biosynthesis; Phenylpropanoid biosynthesis; Stilbenoid, diarylheptanoid and gingerol biosynthesis
MetaCyc pathways: avenanthramide biosynthesis; caffeoylglucarate biosynthesis; chlorogenic acid biosynthesis I; chlorogenic acid biosynthesis II; phaselate biosynthesis; phenylpropanoid biosynthesis

Strack, D.; Keller, H.; Weissenböck, G. Enzymatic synthesis of hydroxycinnamic acid esters of sugar acids and hydroaromatic acids by protein preparations from rye (Secale cereale) primary leaves (1987), J. Plant Physiol., 131, 61-73.
Organisms: Secale cereale
Protein: rye, var. Kustro
Substrates and products: 4-coumaroyl-CoA + quinate -> CoA + 5-O-(4-coumaroyl)quinate (at 39% the rate of the reaction with feruloyl-CoA); caffeoyl-CoA + quinate -> CoA + 5-O-caffeoylquinate (condensation at 10% the rate of the reaction with feruloyl-CoA; product: i.e. chlorogenic acid); feruloyl-CoA + quinate -> CoA + O-feruloylquinate (best substrate); p-coumaroyl-CoA + shikimate -> CoA + 5-O-(p-coumaroyl)shikimate; sinapoyl-CoA + quinate -> CoA + 5-O-sinapoylquinate (at 21% the rate of the reaction with feruloyl-CoA)
Activators (+): EDTA (activation)
KM: 0.05 mM for feruloyl-CoA; 4.3 mM for quinate
Specific activity: 0.0042 µmol/min/mg
Source tissue: leaf (primary)
pH optimum: 7.5 (100 mM potassium phosphate buffer)
pH range: 6.9-8 (about 80% of maximal activity at pH 6.9 and 8.0)
Thermal stability: 80 °C (denaturation after 5 min)
Storage: -20°C, at least 6 months
Purification: partial

Lotfy, L.; Fleuriet, A.; Macheix, J.J. Partial purification and characterization of hydroxycinnamoyl CoA:transferase from apple and date fruits (1992), Phytochemistry, 31, 767-772.
Organisms: Malus sylvestris
Protein: apple, cv. Golden Delicious
Substrates and products: 4-coumaroyl-CoA + quinate -> CoA + 5-O-(4-coumaroyl)quinate (best substrate); 4-coumaroyl-CoA + quinate -> CoA + 5-O-(4-coumaroyl)quinate (no substrates are citrate, malate, L-(+)-tartrate, UDP-glucose, myo-inositol, tyramine, agmatine); 4-coumaroyl-CoA + quinate -> CoA + 5-O-(4-coumaroyl)quinate (cinnamoyl-CoA cannot replace coumaroyl-CoA); 4-coumaroyl-CoA + quinate -> CoA + 5-O-(4-coumaroyl)quinate (not: glucose); caffeoyl-CoA + quinate -> CoA + 5-O-caffeoylquinate; feruloyl-CoA + quinate -> CoA + O-feruloylquinate; p-coumaroyl-CoA + shikimate -> CoA + 5-O-(p-coumaroyl)shikimate (poor substrate)
Inhibitors (-): Sodium diphosphate; tricine; Tris/HCl (reversible)
KM: 0.008 mM for coumaroyl-CoA; 0.009 mM for feruloyl-CoA; 0.01 mM for caffeoyl-CoA; 1.3 mM for quinate; 10 mM for shikimate
Specific activity: 0.37 µmol/min/mg
Source tissue: fruit
Molecular weight: 40000 Da (gel filtration)
pH optimum: pI: 5.4; 6.5 (50 mM potassium phosphate buffer)
pH range: 5.6-7.9 (about half-maximal activity at pH 5.6 and 7.9)
Temperature optimum: 45 °C
pI: 5.4-6.2
Storage: -20°C, with 10% glycerol at least 30 days
Purification: partial

Lotfy, S.; Fleuriet, A.; Macheix, J.J. Hydroxycinnamoyl-CoA: transferases in higher plants. II. Characterization in Cichorium endivia and Raphanus sativus and comparison with other plants (1994), Plant Physiol. Biochem., 32, 355-363.
Organisms: Cichorium endivia
Substrates and products: 4-coumaroyl-CoA + quinate -> CoA + 5-O-(4-coumaroyl)quinate; caffeoyl-CoA + quinate -> CoA + 5-O-caffeoylquinate; feruloyl-CoA + quinate -> CoA + O-feruloylquinate
Inhibitors (-): Ca2+ (inhibition at 5 mM); DTT (concentration above 5 mM results in a marked inhibition of activity); Mg2+ (inhibition at 5 mM)
KM: 10 mM for coumaroyl-CoA; 11.4 mM for feruloyl-CoA; 14.3 mM for caffeoyl-CoA
Source tissue: leaf
Molecular weight: 40000 Da (gel filtration)
pH optimum: pI: 5.1; 6.5 (50 mM potassium phosphate buffer)
pI: 5.1
Storage: -20°C, for several months, no apparent loss of activity
Purification: partial

Lotfy, S. Inactivation and kinetic characterization of hydroxycinnamoyl-CoA:hydroaromatic acid O-hydroxycinnamoyltransferases from Cichorium endivia and Phoenix dactylifera (1995), Plant Physiol. Biochem., 33, 423-431.
Organisms: Cichorium endivia
Substrates and products: 4-coumaroyl-CoA + quinate -> CoA + 5-O-(4-coumaroyl)quinate; caffeoyl-CoA + quinate -> CoA + 5-O-caffeoylquinate; feruloyl-CoA + quinate -> CoA + O-feruloylquinate
Inhibitors (-): 4,4(diisothiocyano-2,2)-stilbene disulfonic acid; diethylpyrocarbonate (reversion after treatment with hydroxylamine); hydroxylamine; no effect: 2,3-butanedione, phenylmethylsulfonylfluoride and N-methylmaleimide; p-chloromercuribenzenesulfonic acid
Source tissue: leaf
Purification: partial

Hohlfeld, M.; Veit, M.; Strack, D. Hydroxycinnamoyltransferases Involved in the accumulation of caffeic acid esters in gametophytes and sporophytes of Equisetum arvense (1996), Plant Physiol., 111, 1153-1159.
Organisms: Equisetum arvense
Substrates and products: caffeoyl-CoA + quinate -> CoA + 5-O-caffeoylquinate (product: i.e. chlorogenic acid)
Specific activity: change of enzyme activity during a 1-year growth period

Hoffmann, L.; Maury, S.; Martz, F.; Geoffroy, P.; Legrand, M. Purification, cloning, and properties of an acyltransferase controlling shikimate and quinate ester intermediates in phenylpropanoid metabolism (2003), J. Biol. Chem., 278, 95-103.
Organisms: Nicotiana tabacum
Protein: HST (Q8GSM7)
Natural substrates and products: the enzyme controls shikimate and quinate ester intermediates in phenylpropanoid metabolism
Substrates and products: caffeoyl-CoA + quinate -> CoA + 5-O-caffeoylquinate; caffeoyl-CoA + shikimate -> CoA + 5-O-caffeoylshikimate (caffeoyl-CoA is the most efficient acyl group donor with shikimate as substrate); feruloyl-CoA + shikimate -> CoA + 5-O-feruloylshikimate (feruloyl-CoA shows 10fold lower activity than caffeoyl-CoA with shikimate as substrate); no activity is detected with quinate and feruloyl-CoA or sinapoyl-CoA; p-coumaroyl-CoA + quinate -> CoA + 5-O-(p-coumaroyl)quinate (4-coumaroyl-CoA is the most efficient acyl group donor with quinate as substrate); p-coumaroyl-CoA + shikimate -> CoA + 5-O-(p-coumaroyl)shikimate
KM: 0.05 mM for caffeoyl-CoA (pH 6.6, 30°C, cosubstrate: shikimate); 0.15 mM for p-Coumaroyl-CoA (pH 6.6, 30°C, cosubstrate: quinate); 0.35 mM for feruloyl-CoA (pH 6.6, 30°C, cosubstrate: shikimate); 0.6 mM for p-Coumaroyl-CoA (pH 6.6, 30°C, cosubstrate: shikimate); 0.73 mM for caffeoyl-CoA (pH 6.6, 30°C, cosubstrate: quinate); 0.75 mM for shikimate (pH 6.6, 30°C, cosubstrate: p-coumaroyl-CoA)
Specific activity: decrease in absorbance at DELTA346 nM
Source tissue: stem
Cloning: recombinant protein fused to glutathione-S-transferase is expressed in
Purification: recombinant protein fused to glutathione-S-transferase

Rhodes, M.J.C.; Wooltorton, L.S.C. The enzymic conversion of hydroxycinnamic acids to p-coumarylquinic and chlorogenic acids in tomato fruits (1976), Phytochemistry, 15, 947-951.
Organisms: Solanum lycopersicum
Protein: var. Eurocross BB
Natural substrates and products: enzyme involved in the biosynthesis of chlorogenic acid
Substrates and products: 4-coumaroyl-CoA + quinate <=> CoA + 5-O-(4-coumaroyl)quinate (best substrate); 4-coumaroyl-CoA + quinate <=> CoA + 5-O-(4-coumaroyl)quinate (coumaric acid, caffeic acid cannot replace coumaroyl-CoA); 4-coumaroyl-CoA + quinate <=> CoA + 5-O-(4-coumaroyl)quinate (poor substrates of the reverse reaction are the 3'- or 4'-coumaroylquinates); 4-coumaroyl-CoA + quinate <=> CoA + 5-O-(4-coumaroyl)quinate (not: glucose); caffeoyl-CoA + quinate <=> CoA + 5-O-caffeoylquinate (product: i.e. chlorogenic acid); caffeoyl-CoA + quinate -> CoA + chlorogenic acid; feruloyl-CoA + quinate <=> CoA + O-feruloylquinate (condensation at 10% the rate of the reaction with coumaroyl-CoA); p-coumaroyl-CoA + shikimate -> CoA + 5-O-(p-coumaroyl)shikimate (poor substrate)
Activators (+): bovine serum albumin (not); EDTA (activation)
Inhibitors (-): HEPES; no inhibition by bovine serum albumin, Mg2+ or dithioerythritol; N-[2-Acetamido]-2-iminodiacetic acid (i.e. N-[carbamoylmethyl]iminodiacetic acid or ADA); Tris/HCl
KM: 0.003 mM for coumaroyl-CoA; 0.029 mM for caffeoyl-CoA; 0.06 mM for chlorogenic acid; 0.084 mM for CoA; 0.092 mM for coumaroylquinate; 0.43 mM for quinate (with coumaroyl-CoA); 0.63 mM for quinate (with caffeoyl-CoA)
Source tissue: fruit
pH optimum: 7
Storage: -20°C, at least 2 months

Rhodes, M.J.C.; Wooltorton, L.S.C.; Lourencq, E.J. Purification and properties of hydroxycinnamoyl CoA quinate hydroxycinnamoyl transferase from potatoes (1979), Phytochemistry, 18, 1125-1129.
Organisms: Solanum tuberosum
Protein: potato, var. Homeguard
Natural substrates and products: enzyme plays a role in the endergonic processes involved in the synthetic reactions leading to esterification of quinic acid with hydroxycinnamoyl residues
Substrates and products: 4-coumaroyl-CoA + quinate <=> CoA + 5-O-(4-coumaroyl)quinate (best substrate); caffeoyl-CoA + quinate <=> CoA + 5-O-caffeoylquinate (product: i.e. chlorogenic acid); caffeoyl-CoA + quinate -> CoA + chlorogenic acid; feruloyl-CoA + quinate <=> CoA + O-feruloylquinate
Activators (+): bovine serum albumin (activation)
Inhibitors (-): caffeic acid; Cinnamic acid; coumaric acid; ferulic acid; Hg2+; not: shikimate; very slight inhibition by Mg2+, Be2+, Ca2+, Cd2+; quinic acid; Tris/HCl (above 10 mM); Zn2+
Ki: 0.074 mM for Zn2+; 0.7 mM for coumaric acid; 0.82 mM for caffeic acid; 0.94 mM for Cinnamic acid; 1.1 mM for quinic acid; 1.17 mM for ferulic acid
KM: 0.021 mM for CoA; 0.073 mM for caffeoyl-CoA; 0.151 mM for chlorogenic acid
Specific activity: 16.74 µmol/min/mg
Source tissue: tuber
Subunits: trimer (3 * 14900, SDS-PAGE)
Molecular weight: 14900 Da (3 * 14900, SDS-PAGE); 41500 Da (gel filtration)
pH optimum: 6.3
Thermal stability: 50 °C (65% loss of activity after 5 min, phosphate buffer protects: 12% loss after 5 min)
Storage: -20°C, 33% loss of activity after 10 months

Strack, D.; Gross, W.; Wray, V.; Grotjahn, L. Enzymic synthesis of caffeoylglucaric acid from chlorogenic acid and glucaric acid by a protein preparation from tomato cotyledons (1987), Plant Physiol., 83, 475-478.
Organisms: Solanum lycopersicum
Protein: tomato, var. Moneymaker Spezialzucht
Substrates and products: caffeoyl-CoA + quinate -> CoA + 5-O-caffeoylquinate (product: i.e. chlorogenic acid)
Source tissue: fruit

Ding, C.K.; Chachin, K.; Ueda, Y.; Imahori, Y.; Wang, C.Y. Metabolism of phenolic compounds during loquat fruit development (2001), J. Agric. Food Chem., 49, 2883-2888.
Organisms: Rhaphiolepis bibas
Protein: loquat
Natural substrates and products: enzyme involved in the biosynthesis of chlorogenic acid
Substrates and products: 4-coumaroyl-CoA + quinate -> CoA + 5-O-(4-coumaroyl)quinate; caffeoyl-CoA + quinate <=> CoA + 5-O-caffeoylquinate (product: i.e. chlorogenic acid)
Specific activity: change of enzyme activity during growth and ripening
Source tissue: fruit

Niggeweg, R.; Michael, A.J.; Martin, C. Engineering plants with increased levels of the antioxidant chlorogenic acid (2004), Nat. Biotechnol., 22, 746-754.
Organisms: Nicotiana tabacum, Solanum lycopersicum
Protein: HQT (Q70G33) [Nicotiana tabacum]; HQT (Q70G32) [Solanum lycopersicum]
Natural substrates and products: the enzyme is required for the synthesis of chlorogenic acid [Nicotiana tabacum, Solanum lycopersicum]
Substrates and products: caffeoyl-CoA + quinate -> CoA + 5-O-caffeoylquinate [Nicotiana tabacum, Solanum lycopersicum]; caffeoyl-CoA + shikimate -> CoA + 5-O-caffeoylshikimate [Nicotiana tabacum, Solanum lycopersicum]; p-coumaroyl-CoA + quinate -> CoA + 5-O-(p-coumaroyl)quinate [Nicotiana tabacum, Solanum lycopersicum]; p-coumaroyl-CoA + shikimate -> CoA + 5-O-(p-coumaroyl)shikimate [Nicotiana tabacum, Solanum lycopersicum]
KM: 0.871 mM for quinate [Nicotiana tabacum]; 11.82 mM for shikimate [Nicotiana tabacum]
Specific activity: 1.08 µmol/min/mg [Nicotiana tabacum]
Cloning: expression in Escherichia coli as fusion protein with 15 amino acid S-TAG [Solanum lycopersicum]; expression in Escherichia coli as fusion protein with S-TAG [Nicotiana tabacum]
Application: agriculture (overexpression of the enzyme in tomato causes plants to accumulate higher levels of chlorogenic acid, with no side-effects on the levels of other soluble phenolics. Plants show improved antioxidant capacity and resistance to infection by bacterial pathogens. Tomatoes with elevated levels of chlorogenic acid could be used in foods with specific benefits for human health) [Solanum lycopersicum]
Names used: HQT [Nicotiana tabacum, Solanum lycopersicum]

Hoffmann, L.; Besseau, S.; Geoffroy, P.; Ritzenthaler, C.; Meyer, D.; Lapierre, C.; Pollet, B.; Legrand, M. Silencing of hydroxycinnamoyl-coenzyme a shikimate/quinate hydroxycinnamoyltransferase affects phenylpropanoid biosynthesis (2004), Plant Cell, 16, 1446-1465.
Organisms: Arabidopsis thaliana, Nicotiana benthamiana, Nicotiana tabacum
Natural substrates and products: gene silencing results in a decrease in syringyl units and an increases in p-hydroxyphenyl units in lignin, enzyme is involved in phenylpropanoid biosynthesis [Nicotiana benthamiana]; gene silencing results in a dwarf phenotype and changes in lignin composition, enzyme is involved in phenylpropanoid biosynthesis [Arabidopsis thaliana]; the enzyme plays a critical role in phenylpropanoid biosynthetic pathway [Nicotiana tabacum]
Source tissue: expression in leaves is below the detection level of the immunological method, only faint level in flowers [Nicotiana tabacum]; petiole (low level of expression) [Nicotiana tabacum]; root (low level of expression) [Nicotiana tabacum]; stem (high expression in internodes) [Nicotiana tabacum]
Names used: HCT [Nicotiana tabacum, Arabidopsis thaliana, Nicotiana benthamiana]; shikimate/quinate hydroxycinnamoyltransferase [Nicotiana tabacum, Arabidopsis thaliana, Nicotiana benthamiana]

Comino, C.; Lanteri, S.; Portis, E.; Acquadro, A.; Romani, A.; Hehn, A.; Larbat, R.; Bourgaud, F. Isolation and functional characterization of a cDNA coding a hydroxycinnamoyltransferase involved in phenylpropanoid biosynthesis in Cynara cardunculus L (2007), BMC Plant Biol., 7, 14.
Organisms: Cynara cardunculus
Protein: HCT (A4U7G0)
Substrates and products: 4-coumaroyl-CoA + quinate -> CoA + 5-O-(4-coumaroyl)quinate; caffeoyl-CoA + quinate -> CoA + 5-O-caffeoylquinate

Ramirez-Ahumada, M.d.e.l.C.; Timmermann, B.N.; Gang, D.R. Biosynthesis of curcuminoids and gingerols in turmeric (Curcuma longa) and ginger (Zingiber officinale): identification of curcuminoid synthase and hydroxycinnamoyl-CoA thioesterases (2006), Phytochemistry, 67, 2017-2029.
Organisms: Curcuma longa, Zingiber officinale
Natural substrates and products: analysis of enzymes involved in biosynthesis of curcuminoids [Curcuma longa]; analysis of enzymes involved in biosynthesis of ginger [Zingiber officinale]
Substrates and products: 4-coumaroyl-CoA + quinate -> CoA + 5-O-(4-coumaroyl)quinate [Zingiber officinale, Curcuma longa]; caffeoyl-CoA + quinate -> CoA + 5-O-caffeoylquinate [Zingiber officinale, Curcuma longa]; feruloyl-CoA + quinate -> CoA + O-feruloylquinate [Zingiber officinale, Curcuma longa]
Source tissue: leaf [Zingiber officinale, Curcuma longa]; rhizome [Zingiber officinale, Curcuma longa]; shoot [Zingiber officinale, Curcuma longa]

Chen, F.; Srinivasa Reddy, M.S.; Temple, S.; Jackson, L.; Shadle, G.; Dixon, R.A. Multi-site genetic modulation of monolignol biosynthesis suggests new routes for formation of syringyl lignin and wall-bound ferulic acid in alfalfa (Medicago sativa L.) (2006), Plant J., 48, 113-124.
Organisms: Medicago sativa
Variants: downregulation of enzyme by antisense RNA or RNA interference results in compositional changes in lignin and wall-bound hydroxycinnamic acids. No changes in the levels of acylated flavonoids are observed

Comino, C.; Hehn, A.; Moglia, A.; Menin, B.; Bourgaud, F.; Lanteri, S.; Portis, E. The isolation and mapping of a novel hydroxycinnamoyltransferase in the globe artichoke chlorogenic acid pathway (2009), BMC Plant Biol., 9, 30.
Organisms: Cynara cardunculus var. altilis, Cynara cardunculus var. scolymus
Protein: C3PTS8 [Cynara cardunculus var. altilis]; C3PTS7 [Cynara cardunculus var. scolymus]
Natural substrates and products: caffeoyl-CoA + quinate -> CoA + chlorogenic acid (the enzyme catalyzes the esterification of quinic acid) [Cynara cardunculus var. scolymus, Cynara cardunculus var. altilis]; p-coumaroyl-CoA + quinate -> CoA + 5-O-(p-coumaroyl)quinate (the enzyme catalyzes the esterification of quinic acid) [Cynara cardunculus var. scolymus, Cynara cardunculus var. altilis]
Function: metabolism (polyphenol metabolism and chlorogenic acid synthesis pathway involving the enzyme, overview) [Cynara cardunculus var. scolymus, Cynara cardunculus var. altilis]
Expression: up-regulated (increase in the expression level of HQT in UV-C treated leaves) [Cynara cardunculus var. scolymus]
Source tissue: leaf [Cynara cardunculus var. scolymus, Cynara cardunculus var. altilis]
Subunits: x * 50000, recombinant enzyme, SDS-PAGE [Cynara cardunculus var. scolymus]
Molecular weight: 50000 Da (x * 50000, recombinant enzyme, SDS-PAGE) [Cynara cardunculus var. scolymus]
pH optimum: 7.5 (assay at) [Cynara cardunculus var. scolymus, Cynara cardunculus var. altilis]
Temperature optimum: 30 °C (assay at) [Cynara cardunculus var. scolymus, Cynara cardunculus var. altilis]
Cloning: HQT, DNA and amino acid sequence determination and analysis, phylogenetic analysis [Cynara cardunculus var. altilis]; HQT, DNA and amino acid sequence determination and analysis, phylogenetic analysis, PCR real-time expression analysis, recombinant expression in Escherichia coli [Cynara cardunculus var. scolymus]
Names used: HQT [Cynara cardunculus var. scolymus, Cynara cardunculus var. altilis]; hydroxycinnamoyl-CoA:quinate hydroxycinnamoyltransferase [Cynara cardunculus var. scolymus, Cynara cardunculus var. altilis]; hydroxycinnamoyltransferase [Cynara cardunculus var. scolymus, Cynara cardunculus var. altilis]

Peng, X.; Li, W.; Wang, W.; Bai, G. Cloning and characterization of a cDNA coding a hydroxycinnamoyl-CoA quinate hydroxycinnamoyl transferase involved in chlorogenic acid biosynthesis in Lonicera japonica (2010), Planta Med., 76, 1921-1926.
Organisms: Lonicera japonica, no activity in Escherichia coli
Protein: D1L8A9 [Lonicera japonica]
Natural substrates and products: caffeoyl-CoA + quinate -> CoA + chlorogenic acid [Lonicera japonica]
Substrates and products: caffeoyl-CoA + quinate -> CoA + chlorogenic acid (product: i.e. chlorogenate) [Lonicera japonica]
KM: 0.2936 mM for caffeoyl-CoA (pH 7.5, 30°C, recombinant enzyme) [Lonicera japonica]; 0.7635 mM for quinate (pH 7.5, 30°C, recombinant enzyme) [Lonicera japonica]
Function: metabolism (HQT is involved in one of three possible pathways of chlorogenate biosynthesis, overview) [Lonicera japonica]
Source tissue: flower bud (high enzyme content) [Lonicera japonica]; leaf [Lonicera japonica]; stem (lower enzyme content) [Lonicera japonica]
Subunits: x * 48000, about, sequence calculation [Lonicera japonica]
Molecular weight: 48000 Da (x * 48000, about, sequence calculation) [Lonicera japonica]
pH optimum: 7.5 (assay at) [Lonicera japonica]
Temperature optimum: 30 °C (assay at) [Lonicera japonica]
Cloning: DNA and amino acid sequence determination and analysis, sequence comparisons and phylogenetic analysis, expression of His-tagged HQT in Escherichia coli [Lonicera japonica]
Purification: recombinant His-tagged HQT from Escherichia coli by nickel affinity chromatography [Lonicera japonica]
Names used: HQT [Lonicera japonica]; hydroxycinnamoyl-CoA quinate hydroxycinnamoyl transferase [Lonicera japonica]

Sander, M.; Petersen, M. Distinct substrate specificities and unusual substrate flexibilities of two hydroxycinnamoyltransferases, rosmarinic acid synthase and hydroxycinnamoyl-CoA:shikimate hydroxycinnamoyl-transferase, from Coleus blumei Benth. (2011), Planta, 233, 1157-1171.
Organisms: Coleus scutellarioides
Protein: syn. Solenostemon scutellarioides
Natural substrates and products: 4-coumaroyl-CoA + quinate -> CoA + 4-coumaroylquinate
Function: evolution (the enzyme belongs to the superfamily of BAHD acyltransferases. The conserved sequence motifs HxxxDG and DFGWG are surrounded by differing amino acid environments which show typical features for hydroxycinnamoyl-CoA:hydroxyphenyllactic acid hydroxycinnamoyltransferase, RAS, and hydroxycinnamoyl-CoA:shikimic acid hydroxycinnamoyltransferase/hydroxycinnamoyl-CoA:quinate hydroxycinnamoyltransferase, HST/HQT); metabolism (quinate is used as acceptor molecule by a HQT and 4-coumaroylquinate is formed, which is hydroxylated by a member of the CYP98A family to chlorogenic acid)
Names used: HQT; hydroxycinnamoyl-CoA:quinate hydroxycinnamoyltransferase

Moglia, A.; Lanteri, S.; Comino, C.; Hill, L.; Knevitt, D.; Cagliero, C.; Rubiolo, P.; Bornemann, S.; Martin, C. Dual catalytic activity of hydroxycinnamoyl-coenzyme A quinate transferase from tomato allows it to moonlight in the synthesis of both mono- and dicaffeoylquinic acids (2014), Plant Physiol., 166, 1777-1787.
Organisms: Solanum lycopersicum
Protein: HQT (Q70G32) (bifunctional enzyme, displays hydroxycinnamoyl-Coenzyme A:quinate hydroxycinnamoyl transferase activity and chlorogenate:chlorogenate transferase activity)
Localisation: cytoplasm (enzyme catalyzes different reactions in different compartments); vacuole (enzyme catalyzes different reactions in different compartments)
Source tissue: fruit (ripe ftuit)
Variants: H276Y (58% of wild-type activity for production of dicaffeoylquinic acids, 92% of wild-type hydroxycinnamoyltranferase activity)
Cloning: expression in Escherichia coli
Names used: HQT

Pu, G.; Zhou, B.; Xiang, F. Isolation and functional characterization of a Lonicera japonica hydroxycinnamoyl transferase involved in chlorogenic acid synthesis (2017), Biologia (Poland), 72, 608-618 .
Organisms: Lonicera japonica
Protein: G0ZDQ5
Substrates and products: 4-coumaroyl-CoA + quinate -> CoA + 5-O-(4-coumaroyl)quinate; 4-coumaroyl-CoA + shikimate -> CoA + 5-O-(4-coumaroyl)shikimate; caffeoyl-CoA + quinate -> CoA + 5-O-caffeoylquinate; CoA + 5-O-caffeoylquinate -> caffeoyl-CoA + quinate
KM: 0.077 mM for quinate (cosubstrate 4-coumaroyl-CoA, pH not specified in the publication, 30°C); 0.146 mM for 5-O-caffeoylquinate (cosubstrate CoA, pH not specified in the publication, 30°C); 0.203 mM for quinate (cosubstrate caffeoyl-CoA, pH not specified in the publication, 30°C); 0.519 mM for 4-coumaroyl-CoA (cosubstrate quinate, pH not specified in the publication, 30°C); 0.914 mM for caffeoyl-CoA (cosubstrate quinate, pH not specified in the publication, 30°C); 5.579 mM for shikimate (cosubstrate 4-coumaroyl-CoA, pH not specified in the publication, 30°C)
kcat: 0.15 s-1 for shikimate (cosubstrate 4-coumaroyl-CoA, pH not specified in the publication, 30°C); 0.9 s-1 for 5-O-caffeoylquinate (cosubstrate CoA, pH not specified in the publication, 30°C); 1.3 s-1 for caffeoyl-CoA (cosubstrate quinate, pH not specified in the publication, 30°C); 1.65 s-1 for quinate (cosubstrate caffeoyl-CoA, pH not specified in the publication, 30°C); 1.88 s-1 for 4-coumaroyl-CoA (cosubstrate quinate, pH not specified in the publication, 30°C); 2.75 s-1 for quinate (cosubstrate 4-coumaroyl-CoA, pH not specified in the publication, 30°C)
kcat/KM: 0.167 mM-1 s-1 for caffeoyl-CoA (cosubstrate quinate, pH not specified in the publication, 30°C); 0.9 mM-1 s-1 for 5-O-caffeoylquinate (cosubstrate CoA, pH not specified in the publication, 30°C); 3.67 mM-1 s-1 for 4-coumaroyl-CoA (cosubstrate quinate, pH not specified in the publication, 30°C); 6.17 mM-1 s-1 for shikimate (cosubstrate 4-coumaroyl-CoA, pH not specified in the publication, 30°C); 8 mM-1 s-1 for quinate (cosubstrate caffeoyl-CoA, pH not specified in the publication, 30°C); 35.67 mM-1 s-1 for quinate (cosubstrate 4-coumaroyl-CoA, pH not specified in the publication, 30°C)
Function: physiological function (constitutive expression of HQT in Arabidopsis thaliana results in the production of 5-caffeoylquinic acid in the leaf and an higher level of resistance to the bacterial pathogen Pseudomonas syringae. 5-caffeoylquinic acid synthesis is positively correlated with HQT transcript abundance)
Expression: up-regulated (expression is induced by salicylic acid, abscisic acid and exposure to low temperature)
Source tissue: leaf
Names used: HQT

Liu, Q.; Liu, Y.; Xu, Y.; Yao, L.; Liu, Z.; Cheng, H.; Ma, M.; Wu, J.; Wang, W.; Ning, W. Overexpression of and RNA interference with hydroxycinnamoyl-CoA quinate hydroxycinnamoyl transferase affect the chlorogenic acid metabolic pathway and enhance salt tolerance in Taraxacum antungense Kitag (2018), Phytochem. Lett., 28, 116-123 .
Organisms: Taraxacum antungense, Taraxacum antungense Kitag
Protein: A0A1Z1MYQ9 [Taraxacum antungense, Taraxacum antungense Kitag]
Function: physiological function (Taraxacum antungense lines overexpressing HQT increases chlorogenic acid but not caffeic acid concentrations. The chlorogenic acid concentration is significantly higher in the leaves than in the roots. The overexpression lines are more salt resistant than the wild-type and RNAi lines) [Taraxacum antungense]

Liu, Q.; Yao, L.; Xu, Y.; Cheng, H.; Wang, W.; Liu, Z.; Liu, J.; Cui, X.; Zhou, Y.; Ning, W. In vitro evaluation of hydroxycinnamoyl CoA quinate hydroxycinnamoyl transferase expression and regulation in Taraxacum antungense in relation to 5-caffeoylquinic acid production (2019), Phytochemistry, 162, 148-156 .
Organisms: Taraxacum antungense
Protein: A0A482LP01, A0A4D6ZMT8 (A0A482LP01: isoform Hqt2; A0A4D6ZMT8: isoform Hqt1)
Substrates and products: caffeoyl-CoA + quinate <=> CoA + 5-O-caffeoylquinate; caffeoyl-CoA + shikimate <=> CoA + 5-caffeoylshikimate (reaction of EC 2.3.1.133); CoA + 5-O-caffeoylquinate <=> caffeoyl-CoA + quinate
KM: 0.019 mM for CoA (cosubstrate caffeoyl-CoA, pH 7.0, 25°C); 0.107 mM for CoA (cosubstrate caffeoyl-CoA, pH 7.0, 25°C); 0.13 mM for quinate (cosubstrate caffeoyl-CoA, pH 7.0, 25°C); 0.227 mM for 5-O-caffeoylquinate (cosubstrate caffeoyl-CoA, pH 7.0, 25°C); 0.265 mM for 5-O-caffeoylquinate (cosubstrate caffeoyl-CoA, pH 7.0, 25°C); 0.421 mM for caffeoyl-CoA (cosubstrate quinate, pH 7.0, 25°C); 0.444 mM for quinate (cosubstrate caffeoyl-CoA, pH 7.0, 25°C); 1.296 mM for caffeoyl-CoA (cosubstrate quinate, pH 7.0, 25°C); 2.473 mM for shikimate (cosubstrate caffeoyl-CoA, pH 7.0, 25°C); 2.69 mM for shikimate (cosubstrate caffeoyl-CoA, pH 7.0, 25°C)
Localisation: cytoplasm; isoform Hqz1 is excluded from nucleoplasm; nucleoplasm
Source tissue: flower; leaf; leaf (highest expression level); root; root (highest expression level); stem
Cloning: expression in Escherichia coli
Names used: HQT1; HQT2

Zhang, J.; Wu, M.; Li, W.; Bai, G. Regulation of chlorogenic acid biosynthesis by hydroxycinnamoyl CoA quinate hydroxycinnamoyl transferase in Lonicera japonica (2017), Plant Physiol. Biochem., 121, 74-79 .
Organisms: Lonicera japonica
Protein: D1L8A9
Function: physiological function (in callus of recombinant Lonicera japonica, there is a positive correlation between chlorogenic acid content and the expression of Hqt)
Source tissue: callus; leaf; seed
Cloning: expression in Lonicera japonica
Names used: HQT

Wu, Y.F.; Zhao, Y.; Liu, X.Y.; Gao, S.; Cheng, A.X.; Lou, H.X. Isolation and functional characterization of hydroxycinnamoyltransferases from the liverworts Plagiochasma appendiculatum and Marchantia paleacea (2018), Plant Physiol. Biochem., 129, 400-410 .
Organisms: Marchantia paleacea, Plagiochasma appendiculatum
Protein: A0A346FEE5 [Marchantia paleacea]; A0A346FEE6 [Plagiochasma appendiculatum]
Substrates and products: 4-coumaroyl-CoA + quinate -> CoA + 5-O-(4-coumaroyl)quinate [Plagiochasma appendiculatum, Marchantia paleacea]; 4-coumaroyl-CoA + shikimate -> CoA + 4-coumaroylshikimate (reaction of EC 2.3.1.133) [Plagiochasma appendiculatum, Marchantia paleacea]; caffeoyl-CoA + shikimate -> CoA + 5-caffeoylshikimate (reaction of EC 2.3.1.133) [Plagiochasma appendiculatum, Marchantia paleacea]; feruloyl-CoA + shikimate -> CoA + 5-O-feruloylshikimate (reaction of EC 2.3.1.133) [Plagiochasma appendiculatum, Marchantia paleacea]; no cosubstrates with quinate: caffeoyl-CoA, feruloyl-CoA [Plagiochasma appendiculatum, Marchantia paleacea]
KM: 0.0102 mM for shikimate (pH 6.5, 30°C) [Plagiochasma appendiculatum]; 0.0114 mM for shikimate (pH 6.5, 30°C) [Marchantia paleacea]; 0.0295 mM for 4-coumaroyl-CoA (pH 6.5, 30°C) [Marchantia paleacea]; 0.0378 mM for 4-coumaroyl-CoA (pH 6.5, 30°C) [Plagiochasma appendiculatum]; 0.121 mM for quinate (pH 6.5, 30°C) [Marchantia paleacea]; 0.133 mM for quinate (pH 6.5, 30°C) [Plagiochasma appendiculatum]
Specific activity: 0.0703 µmol/min/mg (substrates feruloyl-CoA and shikimate, pH 6.5, 30°C) [Marchantia paleacea]; 0.0715 µmol/min/mg (substrates caffeoyl-CoA and shikimate, pH 6.5, 30°C) [Marchantia paleacea]; 0.073 µmol/min/mg (substrates feruloyl-CoA and shikimate, pH 6.5, 30°C) [Plagiochasma appendiculatum]; 0.0737 µmol/min/mg (substrates caffeoyl-CoA and shikimate, pH 6.5, 30°C) [Plagiochasma appendiculatum]; 0.0807 µmol/min/mg (substrates 4-coumaroyl-CoA and shikimate, pH 6.5, 30°C) [Marchantia paleacea]; 0.081 µmol/min/mg (substrates 4-coumaroyl-CoA and shikimate, pH 6.5, 30°C) [Plagiochasma appendiculatum]; 0.0888 µmol/min/mg (substrates 4-coumaroyl-CoA and quinate, pH 6.5, 30°C) [Plagiochasma appendiculatum]; 0.0903 µmol/min/mg (substrates 4-coumaroyl-CoA and quinate, pH 6.5, 30°C) [Marchantia paleacea]
Function: physiological function (expression in Nicotiana tabacum causes a higher total production of chlorogenic acids) [Plagiochasma appendiculatum, Marchantia paleacea]
Subunits: x * 60690, calculated from sequence, x * 81000, SDS-PAGE, recombinant protein including His-tag [Marchantia paleacea]; x * 61790, calculated from sequence, x * 81000, SDS-PAGE, recombinant protein including His-tag [Plagiochasma appendiculatum]
pH optimum: 6.5 [Plagiochasma appendiculatum, Marchantia paleacea]
Temperature optimum: 30 °C [Plagiochasma appendiculatum, Marchantia paleacea]
Cloning: expression in Escherichia coli [Plagiochasma appendiculatum, Marchantia paleacea]